A compound

Properties
- Formula: C3H6O4S
- Exact mass: 137.9987
- Mol weight: 138.14

Reactions
- 3-Sulfanylpropanoate + Oxygen <=> this compound (R12662, EC 1.13.11.91)

This compound is 3-Sulfinopropanoate.
KEGG compound C22313
Also called: 3-Sulfinopropionic acid

Cross-references
- PubChem: 497619673
